Curated chemical-gene interactions, Comparative Toxicogenomics Database
Organism: Mus musculus

Interactions in context:
- the compound inhibits the reaction [Toluene 2,4-Diisocyanate results in decreased secretion of IL10 protein] (PMID 33711354)
- the compound promotes the reaction [Toluene 2,4-Diisocyanate results in increased secretion of IL4 protein] (PMID 33711354)
- the compound promotes the reaction [Toluene 2,4-Diisocyanate results in increased secretion of IL6 protein] (PMID 33711354)

Effects on cell and tissue processes:
- the compound promotes the reaction [Toluene 2,4-Diisocyanate results in increased eosinophil migration], in Lung (PMID 33711354)
- the compound promotes the reaction [Toluene 2,4-Diisocyanate results in increased interleukin-12 production], in Lung (PMID 33711354)
- the compound promotes the reaction [Toluene 2,4-Diisocyanate results in increased leukocyte migration involved in inflammatory response], in Lung (PMID 33711354)
- the compound promotes the reaction [Toluene 2,4-Diisocyanate results in increased neutrophil migration], in Lung (PMID 33711354)

Compound: 5-quinoxalin-6-ylmethylenethiazolidine-2,4-dione (MeSH C505144)
